Type: protein
Organism: Homo sapiens

Curated causal relations that act on it:
- MYC (Myc proto-oncogene protein) increases the expression of [this protein] by transcriptional regulation (indirect).
  Evidence (PMID 22547830; Homo sapiens): We provide evidence that ST3GAL1/3/4 and FUT3 are transcriptionally up-regulated by c-Myc with probable involvement of Ser62 phosphorylation, and that FUT2 is transcriptionally down-regulated through the attenuation of CDX2.

Regulated entity: ST3GAL3
Identifier: Q11203
Protein name: CMP-N-acetylneuraminate-beta-1,4-galactoside alpha-2,3-sialyltransferase